Abl1 (MGI:MGI:87859)
Organism: Mus musculus
Type: Gene Ontology causal activity model

Annotated activities:
- Abl1 has actin filament binding [direct assay: PMID 11864995]
- Abl1 has kinase activity [direct assay: PMID 12379650]
- Abl1 acts causally upstream of or within alpha-beta T cell differentiation (results in acquisition of features of DN4 thymocyte) [genetic interaction: PMID 18025176]
- Abl1 acts causally upstream of or within positive regulation of release of sequestered calcium ion into cytosol (occurs in B cell) [genetic interaction: PMID 19228876]
- Abl1 acts causally upstream of or within B cell receptor signaling pathway (occurs in spleen) [mutant phenotype: PMID 11120811]
- Abl1 acts causally upstream of or within regulation of cellular senescence [genetic interaction: PMID 22729085]
- Abl1 acts causally upstream of or within positive regulation of neuron apoptotic process [mutant phenotype: PMID 20823226]
- Abl1 acts causally upstream of or within neuron differentiation [genetic interaction: PMID 9883720]
- Abl1 acts causally upstream of or within positive regulation of ERK1 and ERK2 cascade [mutant phenotype: PMID 18827006]
- Abl1 acts causally upstream of or within negative regulation of endothelial cell apoptotic process [genetic interaction: PMID 23840065]
- Abl1 acts causally upstream of or within B cell receptor signaling pathway [mutant phenotype: PMID 19228876]
- Abl1 acts causally upstream of or within positive regulation of Wnt signaling pathway, planar cell polarity pathway [genetic interaction: PMID 20837657]
- Abl1 acts causally upstream of or within negative regulation of BMP signaling pathway [mutant phenotype: PMID 22729085]
- Abl1 acts causally upstream of or within phagocytosis (occurs in macrophage) [mutant phenotype: PMID 22665498]
- Abl1 acts causally upstream of or within positive regulation of type II interferon production (occurs in T cell) [genetic interaction: PMID 18025176]
- Abl1 acts causally upstream of or within B cell proliferation involved in immune response (occurs in spleen; occurs in B cell) [mutant phenotype: PMID 8806812]
- Abl1 acts causally upstream of or within negative regulation of ERK1 and ERK2 cascade [mutant phenotype: PMID 22729085]
- Abl1 acts causally upstream of or within thymus development [mutant phenotype: PMID 2065352]
- Abl1 acts causally upstream of or within positive regulation of osteoblast proliferation [mutant phenotype: PMID 22729085]
- Abl1 acts causally upstream of or within regulation of cell population proliferation [genetic interaction: PMID 10805805]
- Abl1 acts causally upstream of or within activated T cell proliferation [mutant phenotype: PMID 18025176]
- Abl1 acts causally upstream of or within regulation of actin cytoskeleton organization [genetic interaction: PMID 9883720]
- Abl1 acts causally upstream of or within negative regulation of cell-cell adhesion [genetic interaction: PMID 24367707]
- Abl1 acts causally upstream of or within T cell receptor signaling pathway [direct assay: PMID 18305217]
- Abl1 acts causally upstream of or within substrate adhesion-dependent cell spreading [direct assay: PMID 11864995]
- Abl1 acts causally upstream of or within Bergmann glial cell differentiation (occurs in cerebellum) [genetic interaction: PMID 20980600]
- Abl1 acts causally upstream of or within peptidyl-tyrosine phosphorylation (input Raph1) [direct assay: PMID 20417104]
- Abl1 acts causally upstream of or within regulation of cell cycle [direct assay: PMID 11809706]
- Abl1 acts causally upstream of or within regulation of extracellular matrix organization (occurs in cerebellum) [genetic interaction: PMID 20980600]
- Abl1 acts causally upstream of or within transitional one stage B cell differentiation (occurs in spleen) [mutant phenotype: PMID 19228876]
- Abl1 acts causally upstream of or within negative regulation of ubiquitin-protein transferase activity [sequence orthology: GO_REF:0000008]
- Abl1 acts causally upstream of or within negative regulation of mitotic cell cycle [genetic interaction: PMID 8612582]
- Abl1 acts causally upstream of or within neural tube closure [genetic interaction: PMID 9883720]
- Abl1 acts causally upstream of or within cerebellum morphogenesis [genetic interaction: PMID 20980600]
- Abl1 acts causally upstream of or within epidermal growth factor receptor signaling pathway [genetic interaction: PMID 18827006]
- Abl1 acts causally upstream of or within circulatory system development [genetic interaction: PMID 9883720]
- Abl1 acts causally upstream of or within neuroepithelial cell differentiation [genetic interaction: PMID 9883720]
- Abl1 acts causally upstream of or within spleen development [mutant phenotype: PMID 2065352]
- Abl1 acts causally upstream of or within phospholipase C-inhibiting G protein-coupled receptor signaling pathway [sequence orthology: GO_REF:0000008]
- Abl1 acts causally upstream of or within regulation of actin cytoskeleton organization (occurs in brain) [genetic interaction: PMID 20980600]
- Abl1 acts causally upstream of or within response to oxidative stress [sequence orthology: GO_REF:0000008]
- Abl1 acts causally upstream of or within post-embryonic development [genetic interaction: PMID 9883720]
- Abl1 acts causally upstream of or within platelet-derived growth factor receptor signaling pathway [direct assay: PMID 20417104]
- Abl1 acts causally upstream of or within B-1 B cell homeostasis (occurs in peritoneal cavity) [mutant phenotype: PMID 19228876]
- Abl1 acts causally upstream of or within positive regulation of canonical NF-kappaB signal transduction (occurs in T cell) [genetic interaction: PMID 18025176]
- Abl1 acts causally upstream of or within B cell proliferation involved in immune response (occurs in bone marrow; acts on population of precursor B cell) [genetic interaction: PMID 7671324]
- Abl1 acts causally upstream of or within negative regulation of cellular senescence [genetic interaction: PMID 22729085]
- Abl1 acts causally upstream of or within positive regulation of mitotic cell cycle [genetic interaction: PMID 18827006]
- Abl1 acts causally upstream of or within positive regulation of interleukin-2 production (occurs in T cell) [genetic interaction: PMID 18025176]
- Abl1 acts causally upstream of or within cellular response to lipopolysaccharide (occurs in spleen; occurs in B cell) [mutant phenotype: PMID 8806812]
- Abl1 acts causally upstream of or within B cell proliferation (occurs in spleen; acts on population of T1 B cell) [mutant phenotype: PMID 19228876]
- Abl1 acts causally upstream of or within microspike assembly [direct assay: PMID 11864995]
- Abl1 acts causally upstream of or within B cell proliferation involved in immune response (occurs in spleen; acts on population of B cell) [mutant phenotype: PMID 11120811]
- Abl1 acts causally upstream of or within neuromuscular process controlling balance [genetic interaction: PMID 20980600]
- Abl1 acts causally upstream of or within positive regulation of apoptotic process [mutant phenotype: PMID 19805123]
- Abl1 acts causally upstream of or within positive regulation of cytosolic calcium ion concentration [sequence orthology: GO_REF:0000008]
- Abl1 has protein binding; input Enah [physical interaction: PMID 8861907]
- Abl1 has protein binding; input Dok3 [physical interaction: PMID 10567556]
- Abl1 has protein domain specific binding; input Sh3bp2 [physical interaction: PMID 8438166]
- Abl1 has protein domain specific binding; input Sh3bp1 [physical interaction: PMID 8438166]
- Abl1 has protein domain specific binding; input Fmn1 [physical interaction: PMID 8438166]
- Abl1 has protein kinase activity [direct assay: PMID 12672821]
- Abl1 has protein kinase activity; input Crk [direct assay: PMID 11864995]
- Abl1 has protein tyrosine kinase activity; input Dvl3 [genetic interaction: PMID 20837657]
- Abl1 has protein tyrosine kinase activity; input Crk; occurs in brain [mutant phenotype: PMID 20980600]
- Abl1 has protein tyrosine kinase activity; input Prkn; occurs in neuron [mutant phenotype: PMID 20823226]
- Abl1 has protein tyrosine kinase activity; input Bmpr1a [mutant phenotype: PMID 22729085]
- Abl1 has protein tyrosine kinase activity; input Raph1 [direct assay: PMID 20417104]
- Abl1 has protein tyrosine kinase activity [mutant phenotype: PMID 10825157]
- Abl1 has protein tyrosine kinase activity; input Ptpn11 [direct assay: PMID 18827006]
- Abl1 has protein tyrosine kinase activity; input Nfkbia [mutant phenotype: PMID 12167702]
- Abl1 has protein tyrosine kinase activity; input Syk; occurs in macrophage [direct assay: PMID 23100514]
- Abl1 has protein tyrosine kinase activity; input Wrn [direct assay: PMID 12944467]
- Abl1 has protein tyrosine kinase activity; input Dvl2 [genetic interaction: PMID 20837657]
- Abl1 has protein tyrosine kinase activity; input Ercc6 [mutant phenotype: PMID 17626041]
Other statements:
- Abl1 (located in actin cytoskeleton) [direct assay: PMID 11864995]
- Abl1 (located in cell leading edge (part of hippocampus; part of CNS neuron (sensu Vertebrata))) [direct assay: PMID 20417104]
- Abl1 (located in cytoplasm (part of neuron)) [direct assay: PMID 11864995]
- Abl1 (located in cytosol) [sequence alignment: PMID 17101133]
- Abl1 (located in neuron projection) [sequence orthology: GO_REF:0000008]
- Abl1 (located in nucleolus) [sequence orthology: GO_REF:0000008]
- Abl1 (located in nucleus) [direct assay: PMID 8612582]